Chorismate biosynthesis in Neisseria lactamica

Class: Metabolic intermediate biosynthesis

Sub-pathway: chorismate from D-erythrose 4-phosphate and phosphoenolpyruvate
Step 4 of 7: Shikimate dehydrogenase (NADP(+)), gene aroE, UniProt P95368, EC 1.1.1.25
  shikimate + NADP(+) = 3-dehydroshikimate + NADPH + H(+) [RHEA:17737]
  Function: Involved in the biosynthesis of the chorismate, which leads to the biosynthesis of aromatic amino acids. Catalyzes the reversible NADPH linked reduction of 3-dehydroshikimate (DHSA) to yield shikimate (SA).
  Evidence for the pathway: by sequence model
